Reaction: glycine + L-glutamate = glycyl-L-glutamate + H2O
Mass and charge balanced.
Compounds:
- glycine (MNXM29; chebi:57305), C2H5NO2, charge 0, SMILES [NH3+]CC(=O)[O-]
- L-glutamate (MNXM741173; chebi:29985), C5H8NO4, charge -1, SMILES [NH3+][C@@H](CCC(=O)[O-])C(=O)[O-]
- glycyl-L-glutamate (MNXM55454; chebi:73784), C7H11N2O5, charge -1, SMILES [NH3+]CC(=O)N[C@@H](CCC(=O)[O-])C(=O)[O-]
- H2O (WATER; mnx:WATER), H2O, charge 0, SMILES [H]O[H]

The same reaction in each source database:
- MetaCyc: glycyl-L-glutamate + H2O => glycine + L-glutamate
- Rhea: glycyl-L-glutamate + H2O = glycine + L-glutamate
- ModelSEED: H2O + gly-glu = L-Glutamate + Glycine

Names: RXN0-6984.c; cytosol non-specific dipeptidase
EC numbers: 3.4.13.18 (cytosol non-specific dipeptidase)
Source identifiers: MetaCyc RXN0-6984, Rhea 36463, ModelSEED rxn18045
MetaNetX MNXR123352
